Organism: Homo sapiens

Regulation collected from pathway and interaction resources:
PRKACA (cAMP-dependent protein kinase catalytic subunit alpha) acts on [this gene product] [PhosphoSite, iPTMnet; PMID 26669444]
Signalling regulators without a cited paper, each inhibits [this gene product]: SNCA [Wang]
Signalling regulators without a cited paper, each acts on [this gene product]: TRIM24 [PhosphoPoint]
FOXO4 (Forkhead box protein O4) induces transcription of [this gene product] [TRRUST, DoRothEA confidence D; PMID 22972301]
Small molecules without a cited paper, each acts on [this gene product]: 11556711, 25183872, 387447 [CancerDrugsDB]
Phosphorylation at Ser14 by PRKACA [PhosphoSite]
Binding partners, no direction known: BRD7 [HPRD, SPIKE; PMID 16169070]; CCDC90B [HPRD, SPIKE; PMID 16169070]; CCSER2 [HPRD, SPIKE; PMID 16169070, 17145710]; COPS6 [HPRD, SPIKE; PMID 16169070]; CRMP1 [HPRD, SPIKE; PMID 16169070]; EEF1A1 [HPRD, SPIKE; PMID 16169070]; EEF1G [HPRD, SPIKE; PMID 16169070]; GAPDH [HPRD, SPIKE; PMID 16169070, 16713569]; GDF9 [HPRD, SPIKE; PMID 16169070]; HAP1 [HPRD, SPIKE; PMID 16169070, 16713569]; IGSF21 [HPRD, SPIKE; PMID 16169070, 17145710]; LRIF1 [HPRD, SPIKE; PMID 16169070]; MED31 [HPRD, SPIKE; PMID 16169070]; NFKB2 [HPRD, InnateDB, SPIKE; PMID 12185077, 14743216, 17145710]; PAAF1 [HINT, SPIKE, Wang; PMID 17353931, 35271311, 17145710]; PRKAB2 [HINT, HuRI, Lit-BM-17; PMID 19616115]; PSMA1 [Macrophage, Wang; PMID 15653075, 9620878, 9741626]; PSMA2 [HINT, Macrophage, Wang; PMID 27428775, 27791164, 28292943, 28541292, 29636472, 30479383, 32783951, 33961781, 35271311, 35477760, 35858375, 15653075, 9620878, 9741626]; PSMA3 [Macrophage, Wang; PMID 15653075, 9620878, 9741626]; PSMA4 [HINT, Macrophage, Wang; PMID 28292943, 35271311, 15653075, 9620878, 9741626]; PSMA5 [Macrophage, Wang; PMID 15653075, 9620878, 9741626]; PSMA6 [Macrophage, Wang; PMID 15653075, 9620878, 9741626]; PSMA7 [Macrophage, Wang; PMID 15653075, 9620878, 9741626]; PSMB1 [Macrophage, Wang; PMID 9620878, 9741626]; PSMB10 [Macrophage, Wang; PMID 15653075]; PSMB2 [HINT, Macrophage, Wang; PMID 33961781, 35271311, 35858375, 9620878, 9741626]; PSMB3 [HINT, Macrophage, Wang; PMID 33961781, 35271311, 15653075, 9620878, 9741626]; PSMB4 [Macrophage, Wang; PMID 15653075, 9620878, 9741626]; PSMB5 [Macrophage, Wang; PMID 9620878, 9741626]; PSMB6 [Macrophage, Wang; PMID 15653075, 9620878, 9741626]
Binding partners, no direction known: PSMB7 [HINT, Macrophage, Wang; PMID 33961781, 35271311, 15653075, 9620878, 9741626]; PSMB8 [Macrophage, Wang; PMID 15653075, 9620878, 9741626]; PSMB9 [Macrophage, Wang; PMID 15653075]; PSMC1 [HINT, Macrophage, Wang; PMID 26496610, 35271311, 9476896]; PSMC2 [Macrophage, Wang; PMID 9476896]; PSMC3 [HINT, Macrophage, Wang; PMID 33961781, 35271311, 9476896]; PSMC4 [HINT, IntAct, Macrophage, SPIKE, Wang; PMID 17353931, 27428775, 27791164, 28292943, 28541292, 29636472, 30479383, 32783951, 33961781, 35271311, 35477760, 35858375, 9476896, 17145710]; PSMC5 [HINT, Macrophage, Wang; PMID 19490896, 27428775, 27791164, 28292943, 28541292, 29636472, 30479383, 32783951, 33961781, 35271311, 35477760, 35858375, 9476896]; PSMC6 [Macrophage, Wang; PMID 9476896]; PSMD1 [HINT, Macrophage, Wang; PMID 27342858, 35271311, 9476896]; PSMD10 [HINT, IntAct, SPIKE, Wang; PMID 17353931, 19490896, 33961781, 35271311, 17145710]; PSMD12 [HINT, Wang; PMID 27342858, 27428775, 27791164, 28292943, 28541292, 29636472, 30479383, 32783951, 33961781, 35271311, 35477760, 35858375]; PSMD13 [HINT, IntAct, Macrophage, SPIKE, Wang; PMID 17353931, 27342858, 33961781, 35271311, 9476896]; PSMD14 [HINT, Wang; PMID 19615732, 26496610, 27342858, 27428775, 27791164, 28292943, 28541292, 29636472, 30479383, 32783951, 35477760, 35858375]; PSMD2 [HINT, Macrophage, Wang; PMID 27342858, 33961781, 35271311, 9476896]; PSMD3 [HINT, Macrophage, Wang; PMID 27342858, 27428775, 27791164, 29636472, 30479383, 32783951, 33961781, 35271311, 35477760, 35858375, 9476896]; PSMD4 [HINT, IntAct, Macrophage, SPIKE, Wang; PMID 16990800, 27342858, 33961781, 35271311, 9476896]; PSMD5 [Macrophage, Wang; PMID 9476896]; PSMD6 [HINT, IntAct, Macrophage, SPIKE, Wang; PMID 17353931, 27342858, 27428775, 27791164, 28292943, 28541292, 29636472, 30479383, 32783951, 35271311, 35477760, 35858375, 9476896, 17145710]; PSMD7 [HINT, Macrophage, Wang; PMID 19615732, 27342858, 27428775, 27791164, 28292943, 28541292, 29636472, 30479383, 32783951, 33961781, 35477760, 35858375, 9476896]; PSMD8 [Macrophage, Wang; PMID 9476896]; PTN [HPRD, SPIKE; PMID 16169070, 16713569]; PTPRK [HPRD, SPIKE; PMID 16169070]; SEM1 [HINT, Wang; PMID 27342858, 35271311]; SEM1 [HINT, Wang; PMID 27342858, 35271311]; SETDB1 [HPRD, SPIKE; PMID 16169070]; SMAD1 [HPRD, SPIKE; PMID 15231748]; SMAD2 [HPRD, SPIKE; PMID 15231748]; SMAD3 [HPRD, SPIKE; PMID 15231748]; SMAD4 [HPRD, SPIKE; PMID 15231748]
Binding partners, no direction known: SMAD5 [HPRD, SPIKE; PMID 15231748]; TLE1 [HPRD, SPIKE; PMID 16169070]; TP53 [HPRD, SPIKE; PMID 16169070, 16713569]; UCHL5 [HINT, Wang; PMID 18922472, 19490896, 19615732, 33961781, 35271311]; UNC119 [HPRD, SPIKE; PMID 16169070]; ZBTB16 [HPRD, SPIKE; PMID 16169070]; ZHX1 [HPRD, SPIKE; PMID 16169070, 16713569]

Intercellular roles and location: ecm, intracellular

Target: PSMD11
Identifier: O00231
Protein name: 26S proteasome non-ATPase regulatory subunit 11